MNXR188874: Activation of suberic acid for formation of suberyl carnitine

Reaction: octanedioyl-CoA (MNXM1101921) + diphosphate (MNXM11) + AMP (MNXM728294) = octanedioate (MNXM12964) + ATP (MNXM3) + CoA (MNXM727276)
Mass and charge balanced.
Compounds:
- octanedioyl-CoA (MNXM1101921; chebi:76317), C29H43N7O19P3S, charge -5, SMILES CC(C)(COP(=O)([O-])OP(=O)([O-])OC[C@H]1O[C@@H](N2C=NC3=C2N=CN=C3N)[C@H](O)[C@@H]1OP(=O)([O-])[O-])[C@@H](O)C(=O)NCCC(=O)NCCSC(=O)CCCCCCC(=O)[O-]
- diphosphate (MNXM11; chebi:33019), HO7P2, charge -3, SMILES [H]OP(=O)([O-])OP(=O)([O-])[O-]
- AMP (MNXM728294; chebi:456215), C10H12N5O7P, charge -2, SMILES NC1=NC=NC2=C1N=CN2[C@@H]1O[C@H](COP(=O)([O-])[O-])[C@@H](O)[C@H]1O
- octanedioate (MNXM12964; chebi:76282), C8H12O4, charge -2, SMILES O=C([O-])CCCCCCC(=O)[O-]
- ATP (MNXM3; chebi:30616), C10H12N5O13P3, charge -4, SMILES NC1=NC=NC2=C1N=CN2[C@@H]1O[C@H](COP(=O)([O-])OP(=O)([O-])OP(=O)([O-])[O-])[C@@H](O)[C@H]1O
- CoA (MNXM727276; chebi:57287), C21H32N7O16P3S, charge -4, SMILES CC(C)(COP(=O)([O-])OP(=O)([O-])OC[C@H]1O[C@@H](N2C=NC3=C2N=CN=C3N)[C@H](O)[C@@H]1OP(=O)([O-])[O-])[C@@H](O)C(=O)NCCC(=O)NCCS

The same reaction in each source database:
- BiGG SUBERICACT (Activation of suberic acid for formation of suberyl carnitine): AMP C10H12N5O7P + Diphosphate + Suberyl-CoA; octadioyl-CoA = ATP C10H12N5O13P3 + Coenzyme A + Suberic acid
- Rhea 49600: octanedioate + ATP + CoA = octanedioyl-CoA + AMP + diphosphate
- VMH SUBERICACT: ATP + Coenzyme A + suberic acid => AMP + Diphosphate + suberylcoa
